Organism: Mus musculus

Ligands in cell-cell communication lists:
- Plxnb3 (Plexin-B3): listed by Baccin 2020, NicheNet v1; most lists have ligand and receptor the other way round; predicted; membrane ligand; curators' verdict: correct; PMID 15218527
- Met (Hepatocyte growth factor receptor): listed by Baccin 2020; most lists have ligand and receptor the other way round; membrane ligand; curators' verdict: incorrect
- Met+Plxnb3: listed by Baccin 2020; membrane ligand; curators' verdict: correct; PMID 15218527

Receptor: Sema5a
Protein name: Semaphorin-5A